Causal activity model. Organism: Mus musculus.

1. activity of Dipk1c [mutant phenotype: PMID 35858575]
   is causally upstream of or within brain development [mutant phenotype: PMID 35858575]
2. activity of Dipk1c [mutant phenotype: PMID 35858575]
   is causally upstream of or within neuron development [mutant phenotype: PMID 35858575]
3. activity of Dipk1c [mutant phenotype: PMID 35858575]
   is causally upstream of or within gene expression [mutant phenotype: PMID 35858575]
4. activity of Dipk1c [mutant phenotype: PMID 35858575]
   is causally upstream of or within maintenance of synapse structure [mutant phenotype: PMID 35858575]
5. activity of Dipk1c [mutant phenotype: PMID 35858575]
   is causally upstream of or within regulation of synaptic plasticity [mutant phenotype: PMID 35858575]
6. activity of Dipk1c [mutant phenotype: PMID 35858575]
   is causally upstream of or within dendritic spine development [mutant phenotype: PMID 35858575]
7. activity of Dipk1c [mutant phenotype: PMID 35858575]
   is causally upstream of or within memory [mutant phenotype: PMID 35858575]
8. activity of Dipk1c [mutant phenotype: PMID 35858575]
   is causally upstream of or within neuron apoptotic process [mutant phenotype: PMID 35858575]
9. activity of Dipk1c [mutant phenotype: PMID 35858575]
   is causally upstream of or within response to stress [mutant phenotype: PMID 35858575]
10. activity of Dipk1c [mutant phenotype: PMID 35858575]
   is causally upstream of or within synapse organization [mutant phenotype: PMID 35858575]
11. protein serine/threonine kinase activity, enabled by Dipk1c [direct assay: PMID 35858575]

Gene products: Dipk1c

Model: Dipk1c mouse PMID:35858575